Regulon: IscR regulon
Species: Ralstonia metallidurans CH34
Database: RegPrecise 3
Biological process: Iron-sulfur cluster biogenesis
Effector: Iron-sulfur cluster redox state
Regulator family: Rrf2
Regulator locus tag: Rmet_1024
Regulog: IscR - Ralstonia
Regulator type: Transcription factor
Regulation mode: repressor
Size: 8 genes in 1 operons
Method: comparative genomics reconstruction; positions are relative to the first gene's start codon

Regulated operons:
- iscR-iscS-iscU-iscA-hscB-hscA-fdx-yhfJ. Sites: GTACTTGACTGATTTAGTCGGAAAA at -69 (score 5.9); ATACTCGACCGAAATCCTCAAGTAT at -40 (score 6.2). Genes: iscR (Rmet_1024): Iron-sulfur cluster regulator IscR; iscS (Rmet_1025): Cysteine desulfurase (EC 2.8.1.7), IscS subfamily; iscU (Rmet_1026): Iron-sulfur cluster assembly scaffold protein IscU; iscA (Rmet_1027): Iron binding protein IscA for iron-sulfur cluster assembly; hscB (Rmet_1028): Chaperone protein HscB; hscA (Rmet_1029): Chaperone protein HscA; fdx (Rmet_1030): ferredoxin, 2Fe-2S type, ISC system; yhfJ (Rmet_1031): putative Fe-S cluster assembly protein.
